CTP biosynthesis via salvage pathway in Clostridium tetani (strain Massachusetts / E88)

Class: Pyrimidine metabolism

Sub-pathway: CTP from cytidine
Step 1 of 3: Uridine kinase, gene udk (CTC_01064), UniProt Q896E3, EC 2.7.1.48
  uridine + ATP = UMP + ADP + H(+) [RHEA:16825]
  cytidine + ATP = CMP + ADP + H(+) [RHEA:24674]
  Location: Cytoplasm
  Evidence for the pathway: by sequence model
